MNXR175939: HERV K10 endopeptidase

Reaction: a mature P17 matrix (MNXM19252) + a p24 capsid protein (MNXM20248) = an authentic SQNY-PIVQ cleavage site (MNXM21828)
Not balanced or not checked.
Compounds:
- a mature P17 matrix (MNXM19252; metacycM:Mature-P17-Matrix)
- a p24 capsid protein (MNXM20248; metacycM:P24-Capsid-Proteins)
- an authentic SQNY-PIVQ cleavage site (MNXM21828; metacycM:SQNYPIVQ-Cleavage-Sites)
EC numbers: 3.4.23.50 (human endogenous retrovirus K endopeptidase)

The same reaction in each source database:
- ModelSEED rxn21434 (HERV K10 endopeptidase; HERV K10 retropepsin; HERV-K PR; HERV-K protease; HERV-K113 protease; RXN-11145.c; endogenous retrovirus HERV-K10 putative protease; human endogenous retrovirus K endopeptidase; human endogenous retrovirus K retropepsin; human endogenous retrovirus K10 endopeptidase; human endogenous retrovirus K113 protease; human retrovirus K10 retropepsin): SQNYPIVQ-Cleavage-Sites = Mature-P17-Matrix + P24-Capsid-Proteins
